Methylhistamines
Mus musculus, Comparative Toxicogenomics Database, MeSH D008761

Interactions in context:
- clobenpropit inhibits the reaction [[Methylhistamines binds to and results in increased activity of HRH3 protein] which results in increased transport of Calcium] (PMID 12706455)
- Methylhistamines binds to and results in increased activity of HRH3 protein (PMID 12706455)
- [Methylhistamines binds to and results in increased activity of HRH3 protein] which results in increased transport of Calcium (PMID 12706455)
